# N1a-N1b:*-C8y:C1b-C1b
KEGG reaction class RC01421 (atom-type changes at the reaction centre, the different atoms and the matched atoms)

[Substrate-product pairs]
Agmatine / [tRNA(Ile2)]-2-agmatinylcytidine34
Ethylamine / Hydroxyatrazine
Ethylamine / N-Ethylammelide

[Reactions]
Hydroxyatrazine + H2O <=> N-Isopropylammelide + Ethylamine (R05559)
N-Ethylammelide + H2O <=> Cyanuric acid + Ethylamine (R05573)
ATP + Agmatine + [tRNA(Ile2)]-cytidine34 + H2O <=> [tRNA(Ile2)]-2-agmatinylcytidine34 + AMP + 2 Orthophosphate (R10496)

[Orthologs]
hydroxydechloroatrazine ethylaminohydrolase [EC:3.5.4.43] (K03382)
